TonB/ExbB/ExbD and TolA/TolB/TolR/TolQ depended systems are composed by
homologous proteins, but those systems have different functions and their genes
constitute different conservative clusters. Pairs of proteins: TolQ-ExbB and TolR-ExbD are highly homologous but can be distinguished as present in different (TonB or TolA clusters). We combined these complexes in one SS for a convenience of an annotation process.

These are the curators' notes on the SEED subsystem Ton and Tol transport systems.